mitochondrial small ribosomal subunit assembly (S.cerevisiae)
GO-CAM causal activity model. Organism: Saccharomyces cerevisiae S288C.
Gene products: 15S_RRNA, CCM1, GEP3, PET127, RSM22

Activities:
1. small ribosomal subunit rRNA binding, enabled by CCM1 [direct assay: PMID 36482135]
   input: 15S_RRNA [PMID 36482135]
   occurs in: mitochondrial matrix [PMID 36482135]
   part of: mitochondrial small ribosomal subunit assembly [PMID 36482135]
   directly positively regulates (+) step 3 (PET127 5'-3' RNA exonuclease activity) [direct assay: PMID 36482135]

2. GTPase activity, enabled by GEP3 [author statement supported by traceable reference: PMID 22621929]
   occurs in: mitochondrial matrix [PMID 22621929]
   part of: mitochondrial small ribosomal subunit assembly [PMID 22621929]
   is causally upstream of, positive effect (+) step 3 (PET127 5'-3' RNA exonuclease activity) [author statement supported by traceable reference: PMID 22621929]

3. 5'-3' RNA exonuclease activity, enabled by PET127 [sequence similarity: PMID 35197365]
   occurs in: mitochondrial matrix [PMID 36482135]
   part of: rRNA 5'-end processing (part of mitochondrial small ribosomal subunit assembly) [PMID 36482135]
   is causally upstream of, positive effect (+) step 4 (RSM22 mitochondrial small ribosomal subunit binding) [direct assay: PMID 36482135]

4. mitochondrial small ribosomal subunit binding, enabled by RSM22 [direct assay: PMID 36482135]
   occurs in: mitochondrial matrix [PMID 36482135]
   part of: mitochondrial small ribosomal subunit assembly [PMID 36482135]